Pathway: L-arginine biosynthesis
Organism: Bacillus cereus (strain G9842)

Class: Amino-acid biosynthesis

Sub-pathway: N(2)-acetyl-L-ornithine from L-glutamate
Step 2 of 4: Acetylglutamate kinase, gene argB (BCG9842_B0996), UniProt B7IWP4, EC 2.7.2.8
  N-acetyl-L-glutamate + ATP = N-acetyl-L-glutamyl 5-phosphate + ADP [RHEA:14629]
  Location: Cytoplasm
  Function: Catalyzes the ATP-dependent phosphorylation of N-acetyl-L-glutamate.
  Evidence for the pathway: by sequence model

Sub-pathway: carbamoyl phosphate from bicarbonate
Step 1 of 1: Carbamoyl phosphate synthase large chain, gene carB (BCG9842_B1257), UniProt B7IUP6, EC 6.3.4.16, 6.3.5.5
  hydrogencarbonate + L-glutamine + 2 ATP + H2O = carbamoyl phosphate + L-glutamate + 2 ADP + phosphate + 2 H(+) [RHEA:18633]
  hydrogencarbonate + NH4(+) + 2 ATP = carbamoyl phosphate + 2 ADP + phosphate + 2 H(+) [RHEA:18029]
  Cofactors: Mg(2+), Mn(2+)
  Evidence for the pathway: by sequence model

Sub-pathway: L-arginine from L-ornithine and carbamoyl phosphate
Step 2 of 3: Argininosuccinate synthase, gene argG (BCG9842_B0497), UniProt B7IK29, EC 6.3.4.5
  L-citrulline + L-aspartate + ATP = 2-(N(omega)-L-arginino)succinate + AMP + diphosphate + H(+) [RHEA:10932]
  Location: Cytoplasm
  Evidence for the pathway: by sequence model
Step 3 of 3: Argininosuccinate lyase, gene argH (BCG9842_B0498), UniProt B7IK28, EC 4.3.2.1
  2-(N(omega)-L-arginino)succinate = fumarate + L-arginine [RHEA:24020]
  Location: Cytoplasm
  Evidence for the pathway: by sequence model
